RHEA:88975: (2E)-N-(octanoyl)-2-dehydrophenylalanine + ATP = (E)-heptylphenazolone + AMP + diphosphate

Left side:
- (2E)-N-(octanoyl)-2-dehydrophenylalanine [(2E)-N-(octanoyl)-2-dehydrophenylalanine(1-)]: CHEBI:747717; formula C17H22NO3, charge -1
- ATP [ATP(4−)]: CHEBI:30616; formula C10H12N5O13P3, charge -4; SMILES Nc1ncnc2c1ncn2[C@@H]1O[C@H](COP(=O)([O-])OP(=O)([O-])OP(=O)([O-])[O-])[C@@H](O)[C@H]1O
Right side:
- (E)-heptylphenazolone: CHEBI:747680; formula C17H21NO2, charge 0
- AMP [adenosine 5'-monophosphate(2−)]: CHEBI:456215; formula C10H12N5O7P, charge -2; SMILES Nc1ncnc2c1ncn2[C@@H]1O[C@H](COP(=O)([O-])[O-])[C@@H](O)[C@H]1O
- diphosphate [diphosphate(3−)]: CHEBI:33019; formula HO7P2, charge -3; SMILES O=P([O-])([O-])OP(=O)([O-])O
Status: approved, chemically balanced.
Specific form of: a (2E)-N-acyl-2-dehydrophenylalanine + ATP = an (E)-alkylphenazolone + AMP + diphosphate (RHEA:88267)

Literature: PMID:34099916
